Possible Homo sapiens genes, matched automatically to the figure's text: CASP3, CASP4, CASP5, TNF, CASP2, CASP8, CASP9, CASP6, CASP7, IKBKB, NFKB1, CASP10, CHUK, OPA1, CASP1, IKBKG, CASP14, CASP12

Caption: Pathways for Nuclear factor κ B (NF-κB) signaling in the cytoplasm and the mitochondrion. The NF-κB tri-subunt complex (e.g., p65, p50, IκB – one possible combination) exists in an inactive state in the cytoplasm. NF-κB activation is initiated when molecules such as TNFα bind to TNF receptors (different types exist). Other external or internal stimuli can also activate NF-κB. A complicated signal transduction process then begins once TNF receptors are activated; IκB kinase (IKK) is ultimately triggered and leads to the phosphorylation of IκB, which results in IκB ubiquitination and degradation. Once IκB is degraded, the remaining NF-κB dimer (e.g., p65/p50 or p50/p50 subunit combinations are possible) translocates to the nucleus, where it binds to a DNA consensus sequence of target genes. By processes not well understood, the NF-κB complex or NF-κB subunits can also migrate into the mitochondrion, where evidence suggests it/they occupies the intermembrane space. Once inside the mitochondria, NF-κB is thought to interact with OXPHOS genes (mitochondrial mtDNA) that leads to the expression of proteins involved in various functions, including mitochondrial dynamics and COX III regulation (component of Complex IV). Evidence also suggests, NF-κB can function as a switch in the mitochondria and control the balance between the utilization of cytoplasmic glycolysis and mitochondrial respiration in normal cells and in cancer. Finally, data also point to intrinsic apoptotic pathway stimulation, where NF-κB activation in the mitochondria leads to cytochrome c release, thus triggering caspase cascades and programed cell death.
Paper: What Is Nuclear Factor Kappa B (NF-κB) Doing in and to the Mitochondrion?. Benedict C. Albensi. Front Cell Dev Biol. 2019;7:154. PMC6692429, FIGURE 1
Pathway figure: Pathways for Nuclear factor K B (NFKB) signaling in the cytoplasm and the mitochondrion
